# Araboglycyrrhizin
KEGG glycan G00760
Also called: Soyasaponin IV; (GlcA)1 (LAra)1

## Properties
  Mass: 326.3
  Composition: (GlcA)1 (LAra)1

## Cross-references
  CCSD
  :
  26564
  27870
  28750
  34011
  39821
  39825
  39828
  48363
  GlyTouCan:
  G07821GO
  JCGGDB:
  JCGG-STR008275
